Left side:
- diosmetin [diosmetin-7-olate]: CHEBI:192749; formula C16H11O6, charge -1; SMILES COc1ccc(-c2cc(=O)c3c(O)cc([O-])cc3o2)cc1O
- S-adenosyl-L-methionine [S-adenosyl-L-methionine zwitterion]: CHEBI:59789; formula C15H23N6O5S, charge 1; SMILES C[S+](CC[C@H]([NH3+])C(=O)[O-])C[C@H]1O[C@@H](n2cnc3c(N)ncnc32)[C@H](O)[C@@H]1O
Right side:
- luteolin 4',7-dimethyl ether: CHEBI:192751; formula C17H14O6, charge 0; SMILES COc1cc(O)c2c(=O)cc(-c3ccc(OC)c(O)c3)oc2c1
- S-adenosyl-L-homocysteine [S-adenosyl-L-homocysteine zwitterion]: CHEBI:57856; formula C14H20N6O5S, charge 0; SMILES Nc1ncnc2c1ncn2[C@@H]1O[C@H](CSCC[C@H]([NH3+])C(=O)[O-])[C@@H](O)[C@H]1O
Reaction SMILES (left to right): COC1=CC=C(C2=CC(=O)C3=C(C=C([O-])C=C3O)O2)C=C1O.C[S+](CC[C@H]([NH3+])C(=O)[O-])C[C@H]1O[C@@H](N2C=NC3=C2N=CN=C3N)[C@H](O)[C@@H]1O>>COC1=CC2=C(C(=O)C=C(C3=CC=C(OC)C(O)=C3)O2)C(O)=C1.NC1=NC=NC2=C1N=CN2[C@@H]1O[C@H](CSCC[C@H]([NH3+])C(=O)[O-])[C@@H](O)[C@H]1O
Status: approved, chemically balanced.

Enzymes curated in Swiss-Prot (2 proteins, 1 organisms):
- Ocimum basilicum (Sweet basil): FOMT1, Flavonoid 7-O-methyltransferase 1 (K0I977; physiological direction left-to-right; experimental; PMID:22923679); FOMT2, Flavonoid 7-O-methyltransferase 2 (K0II72; physiological direction left-to-right; experimental; PMID:22923679)

Literature: PMID:22923679

These participants make up RHEA:73103: diosmetin + S-adenosyl-L-methionine = luteolin 4',7-dimethyl ether + S-adenosyl-L-homocysteine
